Left side:
- 4-aminobutanoate [γ-aminobutyric acid zwitterion] (outside): CHEBI:59888; formula C4H9NO2, charge 0; SMILES [NH3+]CCCC(=O)[O-]
- chloride (outside): CHEBI:17996; formula Cl, charge -1; SMILES [Cl-]
- 2 x Na(+) [sodium(1+)] (outside): CHEBI:29101; formula Na, charge 1; SMILES [Na+]
Right side:
- 4-aminobutanoate [γ-aminobutyric acid zwitterion] (inside): CHEBI:59888; formula C4H9NO2, charge 0; SMILES [NH3+]CCCC(=O)[O-]
- chloride (inside): CHEBI:17996; formula Cl, charge -1; SMILES [Cl-]
- 2 x Na(+) [sodium(1+)] (inside): CHEBI:29101; formula Na, charge 1; SMILES [Na+]
Reaction SMILES (left to right): [NH3+]CCCC(=O)[O-].[Cl-].[Na+].[Na+]>>[NH3+]CCCC(=O)[O-].[Cl-].[Na+].[Na+]
Status: approved, transport across a membrane, chemically balanced.

Enzymes curated in Swiss-Prot (17 proteins, 7 organisms):
- Homo sapiens (Human): SLC6A1, Sodium- and chloride-dependent GABA transporter 1 (P30531; physiological direction left-to-right and right-to-left; experimental; PMID:30132828); SLC6A6, Sodium- and chloride-dependent taurine transporter (P31641; experimental; PMID:40615403, PMID:40789850, PMID:41269860); SLC6A11, Sodium- and chloride-dependent GABA transporter 3 (P48066; physiological direction left-to-right; experimental; PMID:7874447); SLC6A13, Sodium- and chloride-dependent GABA transporter 2 (Q9NSD5; physiological direction left-to-right; experimental; PMID:17502375, PMID:22932902)
- Mus cookii (Cook's mouse): Slc6a1, Sodium- and chloride-dependent GABA transporter 1 (P48057; physiological direction left-to-right and right-to-left; experimental; PMID:7960586)
- Mus musculus (Mouse): Slc6a6, Sodium- and chloride-dependent taurine transporter (O35316; experimental; PMID:30270321, PMID:9375654); Slc6a1, Sodium- and chloride-dependent GABA transporter 1 (P31648; physiological direction left-to-right and right-to-left; experimental; PMID:15234345, PMID:16150932, PMID:30270321, PMID:8420981); Slc6a13, Sodium- and chloride-dependent GABA transporter 2 (P31649; physiological direction left-to-right; experimental; PMID:22896705, PMID:30270321, PMID:8420981); Slc6a11, Sodium- and chloride-dependent GABA transporter 3 (P31650; physiological direction left-to-right; experimental; PMID:30270321, PMID:8420981)
- Rattus norvegicus (Rat): Slc6a1, Sodium- and chloride-dependent GABA transporter 1 (P23978; physiological direction left-to-right and right-to-left; experimental; PMID:18054861, PMID:1975955, PMID:21775701); Slc6a6, Sodium- and chloride-dependent taurine transporter (P31643; experimental; PMID:18501699); Slc6a13, Sodium- and chloride-dependent GABA transporter 2 (P31646; physiological direction left-to-right; experimental; PMID:1400419, PMID:22896705); Slc6a11, Sodium- and chloride-dependent GABA transporter 3 (P31647; physiological direction left-to-right; experimental; PMID:1400419, PMID:1497897)
- Bos taurus (Bovine): SLC6A13, Sodium- and chloride-dependent GABA transporter 2 (A5PJX7; physiological direction left-to-right; by similarity); SLC6A6, Sodium- and chloride-dependent taurine transporter (Q9MZ34; by similarity)
- Canis lupus familiaris (Dog) (Canis familiaris): SLC6A6, Sodium- and chloride-dependent taurine transporter (Q00589; by similarity)
- Macaca fascicularis (Crab-eating macaque) (Cynomolgus monkey): SLC6A13, Sodium- and chloride-dependent GABA transporter 2 (Q2PG55; physiological direction left-to-right; by similarity)

Literature: PMID:18501699, PMID:16150932, PMID:18054861, PMID:24790004, PMID:8010975

These participants make up RHEA:70687: 4-aminobutanoate(out) + chloride(out) + 2 Na(+)(out) = 4-aminobutanoate(in) + chloride(in) + 2 Na(+)(in)
Gene Ontology function: GO:0005332 gamma-aminobutyric acid:sodium:chloride symporter activity
Cross-references: Reactome R-HSA-444007.3
